IMP biosynthesis via de novo pathway in Shewanella oneidensis (strain ATCC 700550 / JCM 31522 / CIP 106686 / LMG 19005 / NCIMB 14063 / MR-1)

Class: Purine metabolism

Sub-pathway: 5-amino-1-(5-phospho-D-ribosyl)imidazole-4-carboxamide from 5-amino-1-(5-phospho-D-ribosyl)imidazole-4-carboxylate
Step 1 of 2: Phosphoribosylaminoimidazole-succinocarboxamide synthase, gene purC (SO_4066), UniProt Q8EA43, EC 6.3.2.6
  5-amino-1-(5-phospho-D-ribosyl)imidazole-4-carboxylate + L-aspartate + ATP = (2S)-2-[5-amino-1-(5-phospho-beta-D-ribosyl)imidazole-4-carboxamido]succinate + ADP + phosphate + 2 H(+) [RHEA:22628]
  Evidence for the pathway: by sequence model

Sub-pathway: 5-formamido-1-(5-phospho-D-ribosyl)imidazole-4-carboxamide from 5-amino-1-(5-phospho-D-ribosyl)imidazole-4-carboxamide (10-formyl THF route)
Step 1 of 1: Bifunctional purine biosynthesis protein PurH, gene purH (SO_0442), UniProt Q8EJM1, EC 2.1.2.3, 3.5.4.10
  (6R)-10-formyltetrahydrofolate + 5-amino-1-(5-phospho-beta-D-ribosyl)imidazole-4-carboxamide = 5-formamido-1-(5-phospho-D-ribosyl)imidazole-4-carboxamide + (6S)-5,6,7,8-tetrahydrofolate [RHEA:22192]
  IMP + H2O = 5-formamido-1-(5-phospho-D-ribosyl)imidazole-4-carboxamide [RHEA:18445]
  Evidence for the pathway: by sequence model

Sub-pathway: IMP from 5-formamido-1-(5-phospho-D-ribosyl)imidazole-4-carboxamide
Step 1 of 1: Bifunctional purine biosynthesis protein PurH, gene purH (SO_0442), UniProt Q8EJM1, EC 2.1.2.3, 3.5.4.10
  (6R)-10-formyltetrahydrofolate + 5-amino-1-(5-phospho-beta-D-ribosyl)imidazole-4-carboxamide = 5-formamido-1-(5-phospho-D-ribosyl)imidazole-4-carboxamide + (6S)-5,6,7,8-tetrahydrofolate [RHEA:22192]
  IMP + H2O = 5-formamido-1-(5-phospho-D-ribosyl)imidazole-4-carboxamide [RHEA:18445]
  Evidence for the pathway: by sequence model

Sub-pathway: N(2)-formyl-N(1)-(5-phospho-D-ribosyl)glycinamide from N(1)-(5-phospho-D-ribosyl)glycinamide (formate route)
Step 1 of 1: Formate-dependent phosphoribosylglycinamide formyltransferase, gene purT (SO_3613), UniProt Q8EBB7, EC 6.3.1.21
  N(1)-(5-phospho-beta-D-ribosyl)glycinamide + formate + ATP => N(2)-formyl-N(1)-(5-phospho-beta-D-ribosyl)glycinamide + ADP + phosphate + H(+) [RHEA:24829]
  Function: Involved in the de novo purine biosynthesis. Catalyzes the transfer of formate to 5-phospho-ribosyl-glycinamide (GAR), producing 5-phospho-ribosyl-N-formylglycinamide (FGAR). Formate is provided by PurU via hydrolysis of 10-formyl-tetrahydrofolate.
  Evidence for the pathway: by sequence model

Sub-pathway: 5-amino-1-(5-phospho-D-ribosyl)imidazole from N(2)-formyl-N(1)-(5-phospho-D-ribosyl)glycinamide
Step 1 of 2: Phosphoribosylformylglycinamidine synthase, gene purL (SO_3287), UniProt Q8EC57, EC 6.3.5.3
  N(2)-formyl-N(1)-(5-phospho-beta-D-ribosyl)glycinamide + L-glutamine + ATP + H2O = 2-formamido-N(1)-(5-O-phospho-beta-D-ribosyl)acetamidine + L-glutamate + ADP + phosphate + H(+) [RHEA:17129]
  Location: Cytoplasm
  Function: Phosphoribosylformylglycinamidine synthase involved in the purines biosynthetic pathway. Catalyzes the ATP-dependent conversion of formylglycinamide ribonucleotide (FGAR) and glutamine to yield formylglycinamidine ribonucleotide (FGAM) and glutamate.
  Evidence for the pathway: by sequence model
Step 2 of 2: Phosphoribosylformylglycinamidine cyclo-ligase, gene purM (SO_2760), UniProt Q8EDI8, EC 6.3.3.1
  2-formamido-N(1)-(5-O-phospho-beta-D-ribosyl)acetamidine + ATP = 5-amino-1-(5-phospho-beta-D-ribosyl)imidazole + ADP + phosphate + H(+) [RHEA:23032]
  Location: Cytoplasm
  Evidence for the pathway: by sequence model
